hydrogen production I

Organisms with evidence: Thermotoga maritima
Source: MetaCyc

Identifier: PWY-6744
Pathway class: Hydrogen Production
Expected taxonomic range: Bacteria

Steps:
1. 2 H2 + NAD+ + 2 oxidized ferredoxin [iron-sulfur] cluster <=> NADH + 2 reduced ferredoxin [iron-sulfur] cluster + 3 H+ (EC 1.12.1.4; RXN-12215)
   enzyme: hydrogenase [Thermotoga maritima], encoded by hydA (TM_1426) + hydB (TM_1425) + hydC (TM_1424); cofactors: a [2Fe-2S] iron-sulfur cluster, a [4Fe-4S] iron-sulfur cluster; activated by W+6; located in cytosol

Genes (3): hydA, hydB, hydC
